Operon: alaWX
Species: Escherichia coli K-12 MG1655
Database: RegulonDB 14.5
Location: 2518041-2518231, reverse strand
Promoter sequences: the transcription start is the capital letter

Genes in order:
1. alaW (b2397): tRNA-Ala(GGC)
2. alaX (b2396): tRNA-Ala(GGC)

Transcription units:
- alaW, alaX, from promoter alaWp (sigma70), start -22 from alaW, sequence actacacgttgcaatttgccgttgacacattcgggcggaattcatatgatgccgcccgtcAactcgacaagctttacgtga; activated by Fis; ends at a mapped terminator. Weak evidence.
